Pathway figure: Proteomics unveil a central role for peroxisomes in butyrate assimilation of the heterotrophic Chlorophyte alga Polytomella sp.
Paper: Proteomics unveil a central role for peroxisomes in butyrate assimilation of the heterotrophic Chlorophyte alga Polytomella sp. Julien Lacroux, et al. Front Microbiol. 2022;13:1029828. PMC9637915, F7

Caption: Metabolic reconstruction of the branched amino acid degradation pathway in the peroxisome and proposed interactions with the mitochondria. The log2 FC acetate/butyrate is indicated by the color codes. Further information can be found in . Arrows in grey represent less likely or hypothetical pathways, pathways that are proposed use black arrows. ACSF exhibits an FC value with p > 0.004. ALD color gradient indicates different isoforms with FC values between 0 and 6.
